# GEMIN5
Organism: Homo sapiens
Identifier: Q8TEQ6
Protein name: Gem-associated protein 5

Regulation collected from pathway and interaction resources:
MYC (Myc proto-oncogene protein) activates GEMIN5 [SPIKE; PMID 17093053]
Signalling regulators without a cited paper, each activates GEMIN5: AAAS, CLNS1A, NUP153, NUP155, NUP188, NUP205, NUP210, NUP214, NUP35, NUP42, NUP43, NUP50, NUP85, NUP88, NUP93, NUP98, POM121, PRMT5, RAE1, RANBP2, SEH1L, TPR, WDR77 [Wang]
AR (Androgen receptor) regulates transcription of GEMIN5 [HTRIdb; PMID 20610535]
Binding partners, no direction known: DDX20 [HINT, HPRD, SPIKE, Wang; PMID 11714716, 26496610, 33961781, 17145710]; EIF4E [LMPID, SPIKE; PMID 16739988, 17145710]; GEMIN2 [HPRD, Wang; PMID 11714716]; GEMIN4 [HINT, HPRD, SPIKE; PMID 11714716, 26496610, 17145710]; GEMIN7 [HINT, Wang; PMID 26496610, 33961781]; SMN1 [HINT, HPRD, IntAct, SPIKE, Wang; PMID 11714716, 35271311, 17145710]; SNRPB [HINT, HPRD, SPIKE; PMID 11714716, 33961781, 35271311, 17145710]; SNRPD1 [HINT, HPRD, SPIKE; PMID 11714716, 26496610, 17145710]; SNRPD2 [HINT, HPRD; PMID 11714716, 26496610, 35271311]; SNRPD3 [HINT, HPRD, SPIKE; PMID 11714716, 26496610, 33961781, 17145710]; SNRPE [HINT, HPRD, IntAct, SPIKE; PMID 11714716, 33961781, 17145710]

Intercellular roles and location: intracellular